Text mining of the figure suggests these Homo sapiens genes: TLR4, TLR3, TLR7, MYD88, IRF3

Caption: Substances common in viral pathogens (substances such as single-stranded RNA [ssRNA] and double-stranded RNA [dsRNA]) or in bacteria (substances such as endotoxin) are recognized by TLRs as pathogen-associated molecular patterns. When the TLRs are triggered, a series of signaling events occur that is simplified and schematized in this figure. These events lead to inflammation and activation of innate and adaptive immune responses. SOCS family members are also activated, and serve as an internal control to diminish the intensity and duration of inflammation. In the left-hand panel, R837 mimics ssRNA as a ligand for TLR-7, and initiates signaling through the MyD88 pathway, eventually resulting in the release of NF-κB and in the upregulation of SOCS1 and many genes involved in inflammation. PolyI:C is a synthetic mimic of dsRNA and triggers TLR-3-associated JAK/signal transduction and activator-of-transcription (STAT) signaling through TIR domain-containing adapter-inducing interferon (TRIF), activation of interferon regulatory factor (IRF)-3, and increased production of type 1 interferon. LPS can activate both pathways. SOCS1 specifically interferes with JAK2 and may also inhibit a step between MyD88 and NF-κB release into the nucleus, although this is controversial. This balanced internal feedback mechanism results in a controlled inflammatory process with adjuvant and antiviral effects. When SOCS1 production is blocked by siRNA (right-hand panel), the control of the inflammatory process is temporarily lost, leading to a greater adjuvant and antiviral response that appears to improve vaccine-induced immune responses.(Illustration: Giovanni Maki)
Paper: New Approaches to Vaccine Adjuvants: Inhibiting the Inhibitor. Barney S Graham. PLoS Med. 2006 Jan;3(1):e57. PMC1323499, F1
Pathway figure: New Approaches to Vaccine Adjuvants: Inhibiting the Inhibitor
